Crosstalk model of ATF3 and c-myc in serum induction
Stress response gene ATF3 is a target of c-myc in serum-induced cell proliferation. Kiyoshi Tamura, et al. EMBO J. 2005 Jul 20;24(14):2590-2601. PMC1176468, F9

A crosstalk model of ATF3 and c-myc in serum induction. Serum induces c-Myc and ATF2 through MEK1–ERK pathway, and also c-Jun by RALGDS/Src–JNK pathway (; ). These factors form complex at or around the ATF/CRE motif of ATF3 gene promoter, and thereby activate ATF3 gene expression. Expressed ATF3 protein functions as a positive regulator of cell cycle and mediates cell proliferative activity of c-Myc.

Candidate Homo sapiens genes, from OCR of the figure and alias matching: RALGDS, SRC, ATF2, ATF3
